Participants:
- O-(5Z,8Z,11Z,14Z)-eicosatetraenoyl-(R)-carnitine [arachidonoyl-L-carnitine]: CHEBI:189711; formula C27H45NO4, charge 0
- O2 [dioxygen]: CHEBI:15379; formula O2, charge 0; SMILES O=O
- O-(15S)-hydroperoxy-(5Z,8Z,11Z,13E)-eicosatetraenoyl-(R)-carnitine [15(S)-HPETE-L-carnitine]: CHEBI:747799; formula C27H45NO6, charge 0
Status: approved, chemically balanced.

Literature: PMID:40683369

These participants make up RHEA:88703: O-(5Z,8Z,11Z,14Z)-eicosatetraenoyl-(R)-carnitine + O2 = O-(15S)-hydroperoxy-(5Z,8Z,11Z,13E)-eicosatetraenoyl-(R)-carnitine
